Text mining of the figure suggests these Homo sapiens genes: BID, BAX, NFKB2

Caption: After the induction of apoptosis, selective permeabilization of lysosomal membrane results in the release of mature CD into cytosol. This leads to mitochondrial dysfunction. The release of CD may cause mitochondrial dysfunction either directly []; by ability of CD to cleave Bcl-2 family member Bid, subsequent formation of active Bax conformation and insertion of active Bax in the outer mitochondrial membrane []; or by interaction with unknown member of apoptotic machinery where CD enzymatic activity is not involved []. CD-induced mitochondrial dysfunction results in release of cyt c from mitochondria followed by activation of caspase-9 and -3 [,]. Alternatively, CD may trigger Bax activation via Bid-independent pathway resulting in release of apoptosis-inducing factor (AIF) and caspase-independent apoptosis []. In cancer cells, secreted pCD is recognized by a yet unidentified cell surface receptor. This interaction activates MAPK signaling pathway [,] leading to differential expression of important regulators of apoptosis [] and may therefore affect sensitivity of cancer cells to chemotherapeutics.
Paper: CATHEPSIN D – MANY FUNCTIONS OF ONE ASPARTIC PROTEASE. Petr Benes, et al. Crit Rev Oncol Hematol. ;68(1):12-28. PMC2635020, F1
Pathway figure: CATHEPSIN D – MANY FUNCTIONS OF ONE ASPARTIC PROTEASE
